MNK1-eIF4F complex
Homo sapiens, CORUM

Mnk1 is associated with the eIF4F complex.

Functions: RNA binding; translational initiation
Cell line: HEK 293T cells
Purification: anti bait coimmunoprecipitation
Reference: PMID 9878069

Subunits (4):
- EIF4A1 (eukaryotic translation initiation factor 4A1): Eukaryotic initiation factor 4A-I
- EIF4E (eukaryotic translation initiation factor 4E): Eukaryotic translation initiation factor 4E
- EIF4G1 (eukaryotic translation initiation factor 4 gamma 1): Eukaryotic translation initiation factor 4 gamma 1
- MKNK1 (MAPK interacting serine/threonine kinase 1): MAP kinase-interacting serine/threonine-protein kinase 1
